(15S)-hydroxy-(5Z,8Z,11Z,13E,17Z)-eicosapentaenoate (cpd37380) in ModelSEED biochemistry

formula C20H29O3, charge -1; SMILES CC/C=C\C[C@H](O)/C=C/C=C\C/C=C\C/C=C\CCCC(=O)[O-]; InChIKey WLKCSMCLEKGITB-DBVSHIMFSA-M

Synonyms: (15S)-hydroxy-(5Z,8Z,11Z,13E,17Z)-icosapentaenoate; (15S)-hydroxyeicosapentaenoate; (5Z,8Z,11Z,13E,15S,17Z)-15-hydroxyicosa-5,8,11,13,17-pentaenoate; (5Z,8Z,11Z,13E,15S,17Z)-15-hydroxyicosapentaenoate; 15(S)-HEPE; 15S-HEPE(1-)

MetaCyc CPD-24602; ChEBI 132087

Formed in:
- O2 + 2 H+ + Eicosapentaenoic acid + Donor-H2 <=> H2O + Sulfur-Acceptors + (15S)-hydroxy-(5Z,8Z,11Z,13E,17Z)-eicosapentaenoate (rxn52910)
Consumed in:
- H2O + (15S)-hydroxy-(5Z,8Z,11Z,13E,17Z)-eicosapentaenoate => 2 GSH + 15(S)-HpEPE (rxn59635)